OptFlux repository model iCAC490: phenylalanine, tyrosine and tryptophan biosynthesis
Organism: Clostridium acetobutylicum ATCC 824
1 reaction and 1 gene.

1. L-arogenate hydro-lyase (decarboxylating L-phenylalanine-forming) (R00691), EC 4.2.1.51, 4.2.1.91
   1.02 H+ + L-Arogenate → H2O + CO2 + L-Phenylalanine  (cytoplasm)
   Genes: Unassigned